VEZT (Homo sapiens): relations recorded in Comparative Toxicogenomics Database
Gene-to-gene relations here were derived automatically, often by joining two papers through a shared chemical. They need not mean that one gene acts on the other.

VEZT has its expression controlled by NOG [PMID 27188386].
VEZT is affected by 2,3,7,8-tetrachlorodibenzodioxine [PMID 17101203]; 2-palmitoylglycerol [PMID 37199045]; 3-methylcholanthrene [PMID 20348232]; Lactic Acid [PMID 30851411]; Resveratrol [PMID 23557933]; Vitamin E [PMID 19244175]; aflatoxin B1 [PMID 27153756]; aristolochic acid A [PMID 33212167]; benzo[a]pyrene diol epoxide I [PMID 19150397, 26238291]; bortezomib [PMID 20977926]; copper(II) sulfate [PMID 19549813]; coumarin [PMID 35688186]; cyclosporin A [PMID 20106945, 25562108]; dicrotophos [PMID 28302478]; dorsomorphin [PMID 27188386]; doxorubicin [PMID 29803840]; formaldehyde [PMID 23649840]; sodium arsenite [PMID 29319823]; temozolomide [PMID 31758290]; trichostatin A [PMID 26272509, 27188386]; valproic acid [PMID 17963808, 19101580, 25979313, 28853863, 29201983].
VEZT is in a complex with AHR.